Organisms with evidence: Triglochin maritima, Sorghum bicolor, Sinapis alba
Source: MetaCyc

Reactions in order:
1. L-tyrosine + oxygen + a reduced [NADPH-hemoprotein reductase] => N-hydroxy-L-tyrosine + H2O + an oxidized [NADPH-hemoprotein reductase] + H+ (EC 1.14.13.41)
   enzyme: L-tyrosine NADPH:oxygen oxidoreductase (N-hydroxylating) [Triglochin maritima], encoded by CYP79E2 (Q9M7B9); inhibited by tetcyclacis
   enzyme: tyrosine N-monooxygenase [Triglochin maritima], encoded by CYP79E1 (Q9M7C0)
   enzyme: tyrosine N-monooxygenase [Sorghum bicolor], encoded by CYP79A1 (Q43135); located in membrane
   enzyme: tyrosine N-monooxygenase [Sinapis alba], encoded by CYP79B1 (O81345)
2. N-hydroxy-L-tyrosine + oxygen + a reduced [NADPH-hemoprotein reductase] => N,N-dihydroxy-L-tyrosine + an oxidized [NADPH-hemoprotein reductase] + H2O (EC 1.14.13.41)
   enzyme: N-hydroxy-L-tyrosine NADPH: oxygen oxidoreductase (N-hydroxylating) [Triglochin maritima], encoded by CYP79E1 (Q9M7C0); inhibited by tetcyclacis
   enzyme: tyrosine N-monooxygenase [Triglochin maritima], encoded by CYP79E2 (Q9M7B9)
   enzyme: tyrosine N-monooxygenase [Sorghum bicolor], encoded by CYP79A1 (Q43135); located in membrane
   enzyme: tyrosine N-monooxygenase [Sinapis alba], encoded by CYP79B1 (O81345)
3. N,N-dihydroxy-L-tyrosine + H+ => (E)-(4-hydroxyphenyl)acetaldehyde oxime + CO2 + H2O (EC 1.14.13.41)
   enzyme: N,N-dihydroxy-L-tyrosine carboxy-lyase [Triglochin maritima], encoded by CYP79E1 (Q9M7C0), CYP79E2 (Q9M7B9)
   enzyme: N,N-dihydroxy-L-tyrosine carboxy-lyase [Sorghum bicolor], encoded by CYP79A1 (Q43135); located in membrane
   enzyme: N,N-dihydroxy-L-tyrosine carboxy-lyase [Sinapis alba], encoded by CYP79B1 (O81345)
4. (E)-(4-hydroxyphenyl)acetaldehyde oxime => (Z)-[(4-hydroxyphenyl)acetaldehyde oxime]
   enzyme: 4-hydroxyphenylacetaldehyde oxime monooxygenase [Sorghum bicolor], encoded by CYP71E1 (O48958); located in membrane
5. (Z)-[(4-hydroxyphenyl)acetaldehyde oxime] => (4-hydroxyphenyl)acetonitrile + H2O
   enzyme: 4-hydroxyphenylacetaldehyde oxime monooxygenase [Sorghum bicolor], encoded by CYP71E1 (O48958); located in membrane
6. (4-hydroxyphenyl)acetonitrile + a reduced [NADPH-hemoprotein reductase] + oxygen => (R)-4-hydroxymandelonitrile + an oxidized [NADPH-hemoprotein reductase] + H2O
   no enzyme is linked to this step in the database
7. UDP-α-D-glucose + (R)-4-hydroxymandelonitrile => H+ + taxiphyllin + UDP (EC 2.4.1.178)
   enzyme: UDPG: 4-hydroxymandelonitrile glucosyltransferase, gene not recorded

Genes (5): CYP79E2, CYP79E1, CYP79A1, CYP79B1, CYP71E1

The pathway described above is: taxiphyllin biosynthesis

Identifier: PWY-7088
Pathway class: Cyanogenic Glucoside Biosynthesis
Linked pathways: taxiphyllin -> taxiphyllin bioactivation; (S)-4-hydroxymandelonitrile -> dhurrin biosynthesis
Expected taxonomic range: Spermatophyta
Expected taxonomic range: Spermatophyta
